Ortholog: ATP-dependent NAD(P)H-hydrate dehydratase
KEGG ortholog K17757
Symbol: CARKD
EC: 4.2.1.93

Diseases:
* PEBEL (H02262)

Functional classification:
* KEGG Orthology (KO) > Not Included in Pathway or Brite > Unclassified: metabolism > Enzymes with EC numbers
* Enzymes > 4. Lyases > 4.2  Carbon-oxygen lyases > 4.2.1  Hydro-lyases > 4.2.1.93  ATP-dependent NAD(P)H-hydrate dehydratase

Genes in model organisms:
* Homo sapiens (human): NAXD
* Mus musculus (house mouse): Naxd
* Drosophila melanogaster (fruit fly): Naxd
* Caenorhabditis elegans (nematode): R107.2
* Saccharomyces cerevisiae (budding yeast): NNR2
* Arabidopsis thaliana (thale cress): AT5G19150
* Rattus norvegicus (rat): Naxd
* Danio rerio (zebrafish): naxd
* Schizosaccharomyces pombe (fission yeast): nnr2
* Oryza sativa japonica (Japanese rice): 4350275

Cross-references:
* COG: COG0063
* GO: 0047453

References:
* MEINHART JO et al. Enzymatic conversion of a reduced diphosphopyridine nucleotide derivative to reduced diphosphopyridine nucleotide. J Biol Chem 220:821-9 (1956) PMID:13331940
* Marbaix AY et al. Extremely conserved ATP- or ADP-dependent enzymatic system for nicotinamide nucleotide repair. J Biol Chem 286:41246-52 (2011) PMID:21994945
